Acetyl-CoA biosynthesis in Streptococcus gordonii (strain Challis / ATCC 35105 / BCRC 15272 / CH1 / DL1 / V288)

Class: Metabolic intermediate biosynthesis

Sub-pathway: acetyl-CoA from acetate
Step 1 of 2: Acetate kinase, gene ackA (SGO_1916), UniProt A8AZH2, EC 2.7.2.1
  acetate + ATP = acetyl phosphate + ADP [RHEA:11352]
  Cofactors: Mg(2+), Mn(2+)
  Location: Cytoplasm
  Function: Catalyzes the formation of acetyl phosphate from acetate and ATP. Can also catalyze the reverse reaction.
  Evidence for the pathway: by sequence model
